Cellular and molecular model of NE stem cells and initiation of small cell lung cancer
A subpopulation of pulmonary neuroendocrine cells are reserve stem cells regulated by the tumor suppressors Rb, p53, and Notch. Youcef Ouadah, et al. Cell. ;179(2):403-416.e23. PMC6782070, F8

(A) Cellular model of NE reserve stem cell function in airway repair. Each NEB consists of ~20–30 neuroendocrine cells (white) that function as airway sensors, signaling directly to pulmonary sensory neurons (black) and to other lung and immune cells. Several NE cells in each NEB (red, yellow, cyan cells) also have the ability to sense epithelial damage and stem cell potential (NEstem cells). These stem cells are fully differentiated and normally quiescent, but following injury to neighboring epithelial cells (gray) each NEstem self-renews in the NEB niche and some disperse into the injured area (red). Almost all NEstem reestablish quiescence one week after injury, except a rare cell (typically just one per NEB) that deprograms to a transit amplifying (TA) state. TA cells proliferate extensively over the new 1–2 weeks and reprogram to mature bronchial fates, forming a large monoclonal patch of regenerated airway epithelium surrounding the NEB (cyan). (B) Molecular model of NEstem regulation. NEstem sense three injury-induced signals (S1–3). One is a mitogen (S1) from dying cells such as club cells injured by naphthalene. It is a transient signal received by NEstem throughout the NEB, leading to inactivation of Rb and p53 and activating (derepressing) NEstem self-renewal. The second signal is an injury-induced motogen (S2) that induces NE dispersal, perhaps involving pathways that control NE cell migration and clustering during NEB development. The third is a Notch ligand (S3) that initiates NE deprogramming. This is a late (one week after injury) and highly restricted signal that leads to loss of NE identity typically in just a single peripheral NE cell and transition to the TA state. The fourth signal (S4) is a Notch ligand(s) that is active very late in the repair process (two to three weeks after injury). It induces reprogramming of TA cells to mature bronchial fates (e.g., club) to regenerate the epithelium, perhaps using the same Notch pathway components that select bronchial fates in development. (C) Model for small cell lung cancer (SCLC) initiation. Loss-of-function mutations in the obligate tumor suppressors Rb and p53 in NEstem cells (red clone in schematic) triggers constitutive self-renewal, thus obviating NEstem dependence on S1. Loss of Rb/p53 also sensitize NEstem to the dispersal and the deprogramming and reprogramming signals, so that even low-grade injury (e.g., cigarette smoke exposure) may provide enough S2 for dispersal and early metastasis, a hallmark of SCLC. Low-grade injury may also provide enough S3 and S4 to induce NE deprogramming and reprogramming, explaining why many SCLC tumors acquire Notch receptor loss-of-function mutations that would prevent such reprogramming to less malignant cell fates.
